Curated chemical-gene interactions, Comparative Toxicogenomics Database
Organism: Homo sapiens

Interactions in context:
- the compound binds to and results in decreased activity of GAD1 protein (PMID 35151785)
- the compound binds to and results in decreased activity of GAD2 protein (PMID 35151785)

Compound: 3-Mercaptopropionic Acid (MeSH D015097)
